CEP350 (centrosomal protein 350kDa)
Signalling relations curated in SPIKE. Organism: Homo sapiens.

Interacts with: PPARG [PMID 15615782]; APTX (Y2H) [PMID 16713569, 17145710]; PLEKHA5 (Y2H) [PMID 20936779]